Pathway figure: Working model of S-nitrosylation STRAP in apoptosis
Paper: S-nitrosylation of the scaffold protein STRAP enhances oxidative stress–induced apoptosis. Weixiong Xu, et al. J Biol Chem. 2026 Mar;302(3). PMC12906178, F6
Text mining of the figure suggests these Homo sapiens genes: AIMP2, STRAP, TTC5, SRFBP1, MAP3K5, NOS1, NOS2, NOS3, MAP2K3, MAP2K6, CRK, MAPK14, MAPK1, GRAP2, AHSA1, POLDIP2, MAPK11, MAPK12, MAPK13

Caption: Working model of S-nitrosylation STRAP in apoptosis. Under healthy conditions, unmodified STRAP interacts with ASK1 and inhibits ASK1 activity, thereby deactivating the ASK1–MKK–p38 signaling pathway and suppressing apoptosis. However, under pathological stress conditions, such as oxidative stress, inflammation, or bacterial infection, iNOS is induced in response to these stimuli. NO produced by iNOS mediates the S-nitrosylation of STRAP. S-nitrosylated STRAP loses its ability to bind ASK1, resulting in the release and activation of ASK1, which in turn activates the MKK–p38 pathway and promotes apoptosis. ASK1, apoptosis signal–regulating kinase 1; iNOS, inducible nitric oxide synthase; MKK, mitogen-activated protein kinase kinase; NO, nitric oxide
